MNXR117003: RXN-11550.c

Reaction: O(2),1,7,9-tetramethylurate = theacrine
Mass and charge balanced.

The same reaction in each source database:
- MetaCyc RXN-11550: 1,3,7,9-tetramethylurate => O(2),1,7,9-tetramethylurate
- ModelSEED rxn21933 (RXN-11550.c): 1,3,7,9-tetramethylurate = O(2),1,7,9-tetramethylurate
